RHEA:26209: low-specificity L-threonine aldolase

Enzyme classification: EC 4.1.2.48, low-specificity L-threonine aldolase; EC 4.1.2.49, L-allo-threonine aldolase
Equation: L-allo-threonine = acetaldehyde + glycine
Left side:
- L-allo-threonine [L-allothreonine zwitterion]: CHEBI:58585; formula C4H9NO3, charge 0; SMILES C[C@H](O)[C@H]([NH3+])C(=O)[O-]
Right side:
- acetaldehyde: CHEBI:15343; formula C2H4O, charge 0; SMILES CC=O
- glycine [glycine zwitterion]: CHEBI:57305; formula C2H5NO2, charge 0; SMILES [NH3+]CC(=O)[O-]
Reaction SMILES (left to right): C[C@H](O)[C@H]([NH3+])C(=O)[O-]>>[H]C(C)=O.[NH3+]CC(=O)[O-]
Status: approved, chemically balanced.
Gene Ontology function: GO:0008732 L-allo-threonine aldolase activity
Cross-references: EcoCyc LTAA-RXN; MetaCyc LTAA-RXN; KEGG R06171

Enzymes curated in Swiss-Prot (20 proteins, 18 organisms):
- Aeromonas jandaei: ltaA, L-allo-threonine aldolase (O07051; experimental; PMID:9228760)
- Arabidopsis thaliana (Mouse-ear cress): THA1, Low-specificity L-threonine aldolase 1 (Q8RXU4; physiological direction left-to-right; experimental; PMID:15255874); THA2, Probable low-specificity L-threonine aldolase 2 (Q9FPH3; physiological direction left-to-right; experimental; PMID:17172352)
- Escherichia coli (strain K12): glyA, Serine hydroxymethyltransferase (P0A825; experimental; PMID:10858298, PMID:1517215, PMID:19883126, PMID:3891721); ltaE, Low specificity L-threonine aldolase (P75823; experimental; PMID:9692922)
- Homo sapiens (Human): SHMT1, Serine hydroxymethyltransferase, cytosolic (P34896; physiological direction left-to-right; experimental; PMID:38615009)
- Oryctolagus cuniculus (Rabbit): SHMT1, Serine hydroxymethyltransferase, cytosolic (P07511; physiological direction left-to-right; experimental; PMID:15170323, PMID:5699057, PMID:7358720)
- Saccharomyces cerevisiae (strain ATCC 204508 / S288c) (Baker's yeast): GLY1, Low specificity L-threonine aldolase (P37303; experimental; PMID:9151955)
- Bos taurus (Bovine): SHMT1, Serine hydroxymethyltransferase, cytosolic (Q5E9P9; physiological direction left-to-right; by similarity)
- Candida albicans (Yeast): GLY1, Low-specificity L-threonine aldolase (O13427)
- Eremothecium gossypii (strain ATCC 10895 / CBS 109.51 / FGSC 9923 / NRRL Y-1056) (Yeast) (Ashbya gossypii): GLY1, Low-specificity L-threonine aldolase (O74267)
- Escherichia coli O157:H7: ltaE, Low specificity L-threonine aldolase (P58319)
- Hydrogenobacter thermophilus (strain DSM 6534 / IAM 12695 / TK-6): glyA, Serine hydroxymethyltransferase (D3DKC4)
- Methanocaldococcus jannaschii (strain ATCC 43067 / DSM 2661 / JAL-1 / JCM 10045 / NBRC 100440) (Methanococcus jannaschii): glyA, Serine hydroxymethyltransferase (Q58992)
- Mus musculus (Mouse): Shmt1, Serine hydroxymethyltransferase, cytosolic (P50431; physiological direction left-to-right; by similarity)
- Ovis aries (Sheep): SHMT1, Serine hydroxymethyltransferase, cytosolic (P35623; physiological direction left-to-right; by similarity)
- Pongo abelii (Sumatran orangutan) (Pongo pygmaeus abelii): SHMT1, Serine hydroxymethyltransferase, cytosolic (Q5RFK5; physiological direction left-to-right; by similarity)
- Pseudomonas aeruginosa (strain ATCC 15692 / DSM 22644 / CIP 104116 / JCM 14847 / LMG 12228 / 1C / PRS 101 / PAO1): ltaE, Low specificity L-threonine aldolase (Q9HTF1)
- Pseudomonas sp. (strain NCIMB 10558): ltaE, Low specificity L-threonine aldolase (O50584)
- Schizosaccharomyces pombe (strain 972 / ATCC 24843) (Fission yeast): gly1, Probable low-specificity L-threonine aldolase (O13940)

Literature: PMID:9692922, PMID:9228760, PMID:9151955, PMID:38615009
